One subsystem of OptFlux repository model iMA871, a genome-scale metabolic model of an organism that the file does not name: 2 reactions and 1 gene.

1. ribulose reductase
   D-Ribulose_C5H10O5 + NADPH_C21H30N7O17P3 => NADP(+)_C21H28N7O17P3 + D-Arabitol  (cytoplasm)

2. Ribulokinase, EC 2.7.1.47
   D-Ribulose_C5H10O5 + ATP_C10H16N5O13P3 => D-Ribulose 5-phosphate_C5H11O8P + ADP_C10H15N5O10P2  (cytoplasm)
   Genes: g53716

Subsystem: Ribulose